Relations of Homo sapiens CYP4A11 in Recon X, through Pathway Commons
The pairs below are inferred automatically from reactions and complexes. Any citations are for those, not for the pair itself.

CYP4A11 catalyses a step that follows the step catalysed by FASN [PMID 2669958, 7679927, 8274222, 11756679, 11996015, 15507492]; OLAH [PMID 7679927, 8274222, 9159116, 11996015]; SLC27A3 [PMID 7679927, 8274222, 9878842, 11996015, 12856180, 15522816]; SLC27A4 [PMID 7679927, 8274222, 9878842, 11996015, 12856180, 15522816].
CYP4A11 controls consumption of dodecanoate [PMID 7679927, 8274222, 11996015]; hexadecanoic acid [PMID 7679927, 8274222, 11996015]; tetradecanoate [PMID 7679927, 8274222, 11996015].